Curated chemical-gene interactions, Comparative Toxicogenomics Database
Organism: Apis mellifera

The compound results in increased activity of protein:
- HSTRPA (PMID 29445768)

Interactions in context:
- [the compound results in increased activity of HSTRPA protein] which results in increased uptake of Calcium (PMID 29445768)

Compound: citronellol (MeSH C007078)
